Compound: Cobalt-sirohydrochlorin
KEGG compound C11538
Also called: Cobalt-factor II

## Properties
- Formula: C42H44CoN4O16
- Exact mass: 919.2084
- Mol weight: 919.7492

## Reactions
- Sirohydrochlorin + Cobalt ion <=> Cobalt-sirohydrochlorin + 2 H+ (R05807, EC 4.99.1.3)
- Cobalt-sirohydrochlorin + S-Adenosyl-L-methionine <=> Cobalt-factor III + S-Adenosyl-L-homocysteine (R05808, EC 2.1.1.151)

## Pathways
- Porphyrin metabolism (map00860)
- Metabolic pathways (map01100)
- Biosynthesis of cofactors (map01240)

## Modules
- Cobalamin biosynthesis, anaerobic, uroporphyrinogen III => sirohydrochlorin => cobyrinate a,c-diamide (M00924)

## Cross-references
- PubChem: 13705
- ChEBI: 3790 52491
- 3DMET: B05535
